Isopentenyl diphosphate biosynthesis via DXP pathway in Desulfitobacterium hafniense (strain Y51)

Class: Isoprenoid biosynthesis

Sub-pathway: isopentenyl diphosphate from 1-deoxy-D-xylulose 5-phosphate
Step 1 of 6: 1-deoxy-D-xylulose 5-phosphate reductoisomerase, gene dxr (DSY2539), UniProt Q24UG4, EC 1.1.1.267
  1-deoxy-D-xylulose 5-phosphate + NADPH + H(+) => 2-C-methyl-D-erythritol 4-phosphate + NADP(+) [RHEA:13717]
  Cofactors: Mg(2+), Mn(2+)
  Function: Catalyzes the NADPH-dependent rearrangement and reduction of 1-deoxy-D-xylulose-5-phosphate (DXP) to 2-C-methyl-D-erythritol 4-phosphate (MEP).
  Evidence for the pathway: by sequence model
Step 3 of 6: 4-diphosphocytidyl-2-C-methyl-D-erythritol kinase, gene ispE (DSY0148), UniProt Q251V5, EC 2.7.1.148
  4-CDP-2-C-methyl-D-erythritol + ATP = 4-CDP-2-C-methyl-D-erythritol 2-phosphate + ADP + H(+) [RHEA:18437]
  Function: Catalyzes the phosphorylation of the position 2 hydroxy group of 4-diphosphocytidyl-2C-methyl-D-erythritol.
  Evidence for the pathway: by sequence model
Step 4 of 6: 2-C-methyl-D-erythritol 2,4-cyclodiphosphate synthase, gene ispF (DSY0444), UniProt Q250Q9, EC 4.6.1.12
  4-CDP-2-C-methyl-D-erythritol 2-phosphate = 2-C-methyl-D-erythritol 2,4-cyclic diphosphate + CMP [RHEA:23864]
  Cofactors: a divalent metal cation
  Evidence for the pathway: by sequence model
